NUCB1
Type: protein
Organism: Homo sapiens
Identifier: Q02818
Protein name: Nucleobindin-1

Curated causal relations that act on it:
ATF6 (Cyclic AMP-dependent transcription factor ATF-6 alpha) increases the expression of NUCB1 by transcriptional regulation (indirect).
  Evidence (PMID 17686766; Homo sapiens): we identified nucleobindin 1 (NUCB1) as a novel repressor of the S1P-mediated ATF6 activation. NUCB1 is an ER stress-inducible gene with the promoter region having functional cis-elements for transcriptional activation by ATF6.